Integrative role of G protein-coupled receptor heterocomplexes in Parkinson’s disease
The integrative role of G protein-coupled receptor heterocomplexes in Parkinson’s disease. Dasiel O. Borroto-Escuela, et al. Neural Regen Res. 2022 Oct;17(10):2211-2212. PMC9083153, F1

Schematic diagram of a possible molecular mechanism by which alpha-synuclein monomers/oligomers/ synuclein fibrils can modulate the A2AR homoreceptor complexes and A2AR-D2R, mGluR5-A2AR-D2R heteroreceptor complexes and their balance in the plasma membrane.It is proposed that monomeric alpha-synuclein TM peptides can become linked to the A2AR homoreceptor complex and modulate the A2AR function. Under the modulation of the monomeric alpha-synuclein peptides the A2AR antagonist (e.g., istradefylline) may favour the formation of non-propagating alpha-synuclein dimers (pathway highlighted in red). Instead, the A2A receptor agonist induced A2AR activation (pathway highlighted in green) may in the alpha-synuclein-A2AR complex produce signals that favour the propagation of alpha-synuclein dimers/oligomers into small and large synuclein aggregates that accumulate in Lewy bodies. Ring-like synuclein oligomers can also be formed, which enter the plasma membrane and there produce beta sheet structures that associate and produce pores through which calcium ions may pass. The A2AR-D2R heteroreceptor complexes plays a relevant role since the activation of the A2AR protomer with an A2AR agonist inhibits the D2R protomer signaling and increases motor inhibition. There also likely exist in this motor inhibition pathway A2AR-mGluR5 heteroreceptor complexes and A2AR-D2R-mGluR5 heteroreceptor complexes in balance with the A2AR-D2R heteroreceptor complexes. A2AR: Adenosine A2A receptor; D2R: dopmaine D2 receptor; PD: Parkinson’s disease; TM: transmembrane.
